Reaction: diphosphate + (S)-3-O-geranylgeranylglyceryl phosphate = sn-glycerol 3-phosphate + (2E,6E,10E)-geranylgeranyl diphosphate
Not balanced or not checked.
Compounds:
- diphosphate (MNXM11; chebi:33019), HO7P2, charge -3, SMILES [H]OP(=O)([O-])OP(=O)([O-])[O-]
- (S)-3-O-geranylgeranylglyceryl phosphate (MNXM731430; seedM:cpd15881)
- sn-glycerol 3-phosphate (MNXM66; chebi:57597), C3H7O6P, charge -2, SMILES O=P([O-])([O-])OC[C@H](O)CO
- (2E,6E,10E)-geranylgeranyl diphosphate (MNXM728266; chebi:58756), C20H33O7P2, charge -3, SMILES CC(C)=CCC/C(C)=C/CC/C(C)=C/CC/C(C)=C/COP(=O)([O-])OP(=O)([O-])[O-]

The same reaction in each source database:
- ModelSEED: Glycerol-3-phosphate + Geranylgeranyl diphosphate = PPi + H+ + (S)-3-O-geranylgeranylglyceryl phosphate

Names: geranylgeranylglyceryl phosphate synthase; GGGPS

Source identifiers: ModelSEED rxn10532
MetaNetX MNXR136365
